ICAM-1-Mac-1 mediated NET formation mechanism in response to LPS or LTA
Mac-1 blockade impedes adhesion-dependent neutrophil extracellular trap formation and ameliorates lung injury in LPS-induced sepsis. Jinhua Fang, et al. Front Immunol. 2025;16(NA). PMC11985419, F9

Schematic of ICAM-1-Mac-1 mediated NET formation mechanism in response to LPS or LTA. Neutrophils stimulated by LPS or LTA induces an influx of extracellular Ca2+, resulting in elevated intracellular Ca2+ levels. The interaction between endothelial ICAM-1 and neutrophil Mac-1 triggers an undefined signaling pathway. This pathway, along with Ca2+, synergistically regulates the citrullination of histone H3, thereby promoting NET formation

Candidate Homo sapiens genes, from OCR of the figure and alias matching: LTA, TLR4, TLR2, ICAM1, CIT
